Organism: Homo sapiens

Regulation collected from pathway and interaction resources:
1. Signalling regulators without a cited paper, each acts on [this complex]: HSD3B1 [CellChatDB, CellPhoneDB]

Intercellular roles and location: receptor, transmembrane

Target: CATSPER1+CATSPERB
Identifier: complex of Q8NEC5_Q9H7T0